AEN: innate immunity interactions
Curated in InnateDB. Organism: Homo sapiens.

- AEN interacts with AAMP (physical association). two hybrid, PMID 25416956
- AES interacts with AEN (physical association). two hybrid, PMID 25416956